L-homomethionine biosynthesis

Organisms with evidence: Arabidopsis thaliana
Source: PlantCyc 17.0

Reactions in order:
1. L-methionine + a 2-oxo carboxylate <=> 4-(methylsulfanyl)-2-oxobutanoate + a proteinogenic amino acid (EC 2.6.1.88; R15-RXN)
   enzyme: methionine-oxo-acid transaminase [Arabidopsis thaliana], encoded by AT3G19710; evidence: PMID 17056707. Note: In vitro assay of the recombinant protein indicated the highest enzyme activities are towards methione and 2-oxo-4-methylthiobutyrate. The enzyem also has considerable activities towards homomethione and 2-oxo-5-methylthiopentanoate. Enzyme assay and mutant phenotype results strongly implicate the enzyme is involved in the transamination reactions of methionine chain elongation, which ultimately leads to glucosinolate biosynthesis. The knock-out mutant plants contained about 50% of methionine-derived glucosinolates. It indicates there must be a second transaminase in the chain elongation pathway in Arabidopsis.
2. 4-(methylsulfanyl)-2-oxobutanoate + acetyl-CoA + H2O => H+ + 2-[(2'-methylsulfanyl)ethyl]malate + coenzyme A (EC 2.3.3.17; RXN-2202)
   enzyme: methylthioalkylmalate synthase [Arabidopsis thaliana], encoded by MAM3 (AT5G23020); located in chloroplast; evidence: PMID 17369439, 12432038. Note: 2-isopropylmalate synthase is the first committed enzyme in leucine biosynthesis. It is the branch point of leucine biosynthesis and the other two branched chain amino acid biosynthesis. The enzyme is feedback inhibited by the end product leucine. The Arabidopsis genome contains four highly homologous genes coding for 2-isopropylmalate synthase. Two of them, IMS2 (AT5G23020) and IMS3 (AT5G23010) have been shown to functionally complement an E. coli mutant strain of 2-isopropylmalate synthase. IMS1 (AT1G74040), IMS2 and IMS3 have overlapping yet distinct expression patterns. IMS1 is expressed at low levels in roots, leaves, stems and flowers. IMS2 is expressed at high levels in roots, leaves and stems, but low levels in flowers. IMS3 is also expressed at high levels in roots, leaves and stems but is absent in flowers. The enzymes have not been purified or biochemically characterized.
   enzyme: methylthioalkylmalate synthase [Arabidopsis thaliana], gene not recorded; located in chloroplast; evidence: PMID 14740211, 11706188
3. 2-[(2'-methylsulfanyl)ethyl]malate <=> 2-[(2'-methylsulfanyl)ethyl]maleate + H2O (RXN-18182)
   no enzyme is linked to this step in the database
4. 2-[(2'-methylsulfanyl)ethyl]maleate + H2O <=> 3-[(2'-methylsulfanyl)ethyl]malate (RXN-18183)
   no enzyme is linked to this step in the database
5. 3-[(2'-methylsulfanyl)ethyl]malate + NAD+ => 2-[2-(methylsulfanyl)ethyl]-3-oxobutanedioate + NADH + H+ (EC 1.1.1; RXN-2204)
   no enzyme is linked to this step in the database
6. 2-[2-(methylsulfanyl)ethyl]-3-oxobutanedioate + H+ => 5-(methylsulfanyl)-2-oxopentanoate + CO2 (RXN-18198; spontaneous)
7. 5-(methylsulfanyl)-2-oxopentanoate + a proteinogenic amino acid <=> L-homomethionine + a 2-oxo carboxylate (EC 2.6.1; RXN-2205)
   enzyme: 2-oxo-5-methylthiopentanoate aminotransferase [Arabidopsis thaliana], encoded by Atbcat-3 (AT3G49680); located in chloroplast; evidence: PMID 18162591, 12068099. Note: Atbcat-2 (AT1G10070), Atbcat-3 (AT3G49680) and Atbcat-5 (AT5G65780) each encodes a chloroplast branched-chain amino acid aminotransferase. They can complement the yeast leu/iso-leu/val auxotrophy mutant. The location of the enzymes in chloroplast suggested their roles in branched-chain amino acid biosynthesis.

Genes (3): AT3G19710, MAM3, Atbcat-3

Identifier: PWY-1186
Pathway class: Other Amino Acid Biosynthesis
Linked pathways: L-homomethionine -> aliphatic glucosinolate biosynthesis, side chain elongation cycle -> glucosinolate biosynthesis from homomethionine
Expected taxonomic range: Brassicales
References: PMID 11706188, 12049923, 17056707

Summary:
Homomethionine is a non-protein amino acid. Homomethionine is synthesized from methionine via chain elongation. Transamination of methionine first forms a 2-oxo acid. The 2-oxo acid is then extended by one methyl group by a condensation reaction, an isomerization reaction, and a oxidative decarboxylation reaction. The newly formed 2-oxo acid can be transaminated to homomethionine or undergo further cycles of condensation, isomerization and oxidative decarboxylation to form di, tri, tetra, penta, and hexahomomethionines. Mono, di, tri, tetra, penta, and hexahomomethionines are precursors for aliphatic glucosinolates biosynthesis in Arabidopsis. The cytosolic recycled methionine (S-adenosyl-L-methionine cycle II), not the plastid-located de novo synthesized methionine, is believed to be the substrate for methionine chain elongation and glucosinolate biosynthesis [PMID 17056707]. First, the first enzyme in the chain elongation pathway, methionine-oxo-acid transaminase (AT-BCAT4), is cytosolic. Second, the gene expressions of AT-BCAT4 and the two cytosolic methionine synthase, involved in the SAM cycle, are strongly co-regulated.
